Reaction: Lipoamide + 3-Methyl-2-oxopentanoate <-> CO2 + S-(2-Methylbutanoyl)-dihydrolipoamide (SABIO-RK)